MNXR191445: fatty-acyl-CoA synthase system

Reaction: malonyl-CoA (MNXM1106093) + a lignoceroyl-[acp domain within a fatty acid synthase] (MNXM1134470) + H(+) (MNXM1) = a 3-oxohexacosanoyl-[acp domain within a fatty acid synthase] (MNXM1133879) + CO2 (MNXM13) + CoA (MNXM727276)
Mass and charge balanced.
Compounds:
- malonyl-CoA (MNXM1106093; chebi:57384), C24H33N7O19P3S, charge -5, SMILES CC(C)(COP(=O)([O-])OP(=O)([O-])OC[C@H]1O[C@@H](N2C=NC3=C2N=CN=C3N)[C@H](O)[C@@H]1OP(=O)([O-])[O-])[C@@H](O)C(=O)NCCC(=O)NCCSC(=O)CC(=O)[O-]
- a lignoceroyl-[acp domain within a fatty acid synthase] (MNXM1134470; metacycM:Lignoceroyl-TYPE-I-FAS-ACPs), C38H71N3O9PS*2, charge -1, SMILES [*]N[C@@H](COP(=O)([O-])OCC(C)(C)[C@@H](O)C(=O)NCCC(=O)NCCSC(=O)CCCCCCCCCCCCCCCCCCCCCCC)C([*])=O
- H(+) (MNXM1; mnx:PROTON), H, charge 1, SMILES [H+]
- a 3-oxohexacosanoyl-[acp domain within a fatty acid synthase] (MNXM1133879; metacycM:3-oxo-cerotoyl-TYPE-I-FAS-ACPs), C40H73N3O10PS*2, charge -1, SMILES [*]N[C@@H](COP(=O)([O-])OCC(C)(C)[C@@H](O)C(=O)NCCC(=O)NCCSC(=O)CC(=O)CCCCCCCCCCCCCCCCCCCCCCC)C([*])=O
- CO2 (MNXM13; chebi:16526), CO2, charge 0, SMILES O=C=O
- CoA (MNXM727276; chebi:57287), C21H32N7O16P3S, charge -4, SMILES CC(C)(COP(=O)([O-])OP(=O)([O-])OC[C@H]1O[C@@H](N2C=NC3=C2N=CN=C3N)[C@H](O)[C@@H]1OP(=O)([O-])[O-])[C@@H](O)C(=O)NCCC(=O)NCCS
EC numbers: 2.3.1.86 (fatty-acyl-CoA synthase system)

The same reaction in each source database:
- MetaCyc RXN-10059: a lignoceroyl-[acp domain within a fatty acid synthase] + malonyl-CoA + H+ => a 3-oxohexacosanoyl-[acp domain within a fatty acid synthase] + coenzyme A + CO2
